Organism: Staphylococcus aureus (strain USA300 / TCH1516)

Sub-pathway: heme A from heme O
Step 1 of 1: Heme A synthase, gene ctaA (USA300HOU_1053), UniProt A8Z1Q0, EC 1.17.99.9
  Fe(II)-heme o + 2 A + H2O => Fe(II)-heme a + 2 AH2 [RHEA:63388]
  Cofactors: heme b
  Location: Cell membrane; Multi-pass membrane protein
  Evidence for the pathway: by sequence model

Pathway: heme A biosynthesis (porphyrin-containing compound metabolism) in Staphylococcus aureus (strain USA300 / TCH1516).
